Laminin subunit alpha-1 (gene LAMA1, UniProt P25391, HMDBP09105, locus 18p11.3); also called Laminin A chain, Laminin-1 subunit alpha, Laminin-3 subunit alpha, S-LAM alpha, S-laminin subunit alpha

Organism: Homo sapiens
Location: Secreted; extracellular space; extracellular matrix; basement membrane
General function: Involved in cell adhesion
Specific function: Binding to cells via a high affinity receptor, laminin is thought to mediate the attachment, migration and organization of cells into tissues during embryonic development by interacting with other extracellular matrix components
Domains: Laminin_G_1 (PF00054), Laminin_B (PF00052), Laminin_EGF (PF00053), Laminin_I; (PF06008), Laminin_II; (PF06009), Laminin_N (PF00055)

Associated metabolites:
3-O-Sulfogalactosylceramide (d18:1/24:0)

Gene Ontology:
Component: extracellular region part; extracellular matrix; proteinaceous extracellular matrix; extracellular matrix part; laminin-1 complex; protein complex; macromolecular complex; laminin complex; basement membrane
Function: receptor binding; protein binding; binding
Process: regulation of developmental process; regulation of multicellular organismal development; regulation of embryonic development; regulation of cell migration; regulation of cell motility; regulation of locomotion; regulation of biological process; cellular process; biological regulation; regulation of cell adhesion; regulation of cellular process; cell adhesion

References:
PMID 19159218, PMID 16177791, PMID 1714537, PMID 2049067, PMID 2733383